mangrove triterpenoid biosynthesis

Organisms with evidence: Bruguiera gymnorhiza, Rhizophora mangle, Rhizophora apiculata, Rhizophora stylosa, Kandelia candel, Rhizophoraceae
Source: PlantCyc 17.0

Identifier: PWY-6109
Pathway class: Triterpenoid Biosynthesis
Linked pathways: (3S)-2,3-epoxy-2,3-dihydrosqualene -> epoxysqualene biosynthesis
Expected taxonomic range: Rhizophoraceae
References: PMID 17803686, 18820760, 17617700, 17078982

Summary:
Mangroves are intertidal plants in the tropical and subtropical regions. In addition to occupying an unique habitat, they have special morphological modifications and produce several kinds of unique secondary metabolites. Mangrove plants comprise a heterogeneous group of independently derived lineages that are defined ecologically by their location in tidal zones and physiologically by their ability to withstand high salt concentrations or low soil aeration [PMID 18820760].The extract of these plants are used in folklore medicine [PMID 17803686]. The diverse skeletons of triterpenoids, such as germanicol (oleanane), taraxerol (oleanane), β-amyrin (oleanane) and lupeol (lupane), are biosynthesized by various oxidosqualene cyclases (OSCs),very little is known about the OSC's of mangroves [PMID 17617700]. The physiological function of triterpenoids in plants is poorly understood, it is believed that taraxerol, identified in Rhizophora mangle, may function as a chemical defence molecule because it exhibits insecticidal activity. The presence of multifunctional OSCs in mangrove have been considered to represent a transitional state before their evolution to product-specific OSC [PMID 17078982]. About this pathway: we have used a separate pathway to diplay the triterpenoid biosynthesis in magrove species as some of the unique triterpenoids like taraxerol and germanicol have been characterized from these species, along wth the usual triterpenoids such as β-amyrin and lupeol. But more to dilineate the evolutionary significance of monofunctional and multi-functional OSC's present in species of mangrove that throws light on adaptation to salt tolerance in different mangrove species[PMID 18820760].

Reactions in order:
1. (3S)-2,3-epoxy-2,3-dihydrosqualene => α-amyrin (EC 5.4.99.40; RXN-8434)
   enzyme: triterpene synthase [Kandelia candel], encoded by KcMS; evidence: PMID 17078982. Note: A cDNA clone was isolated from the roots of K. candel. The cDNA was expressed in a lanosterol synthase deficient yeast. The deduced amino acid sequence showed 79% homology to a lupeol synthase from Ricinus communis suggesting it to be a lupeol synthase of K. candel. GC-MS analysis showed that the transformant accumulated a mixture of lupeol, β-amyrin and α-amyrin in a 2:1:1 ratio, indicating that KcMS encodes a multifunctional tripterpene synthase
   enzyme: beta-amyrin synthase [Arabidopsis thaliana], encoded by AT1G78955
   enzyme: α-amyrin synthase [Catharanthus roseus], encoded by AS; evidence: PMID 22837051, 18326827, 22652241. Note: Using a EST library generated from a Catharanthus roseus leaf epidermome the cDNA encoding for a putative mixed α/β-amyrin synthase (AS) was identified, recombinant expressed in yeast and functionally characterized. It could be demonstrated in vitro and in vivo experiments where AS was co-expressed with the corresponding 28-monoxygenase in yeast that AS catalyzed the formation of both α-amyrin and β-amyrin from (3S)-2,3-epoxy-2,3-dihydrosqualene in a ratio of 2.5 : 1. This mixed AS allows to operate in two triterpenoid pathways, i.e. ursolate biosynthesis and oleanolate biosynthesis which final products (ursolate, oleanolate) have been shown to accumulate in the epidermis of leaves of Catharanthus. The expression of the AS was highest in leaves and lower in stem and flowers but was not expressed in roots [PMID 22837051, 22652241]. The AS was identified, expressed in yeast and functionally characterized by another group which corroborated the major findings above but designated AS as a more α-amyrin synthase because the ratio they found in their experiments between α-amyrin and β-amyrin was 5 : 1.
   enzyme: α-amyrin synthase [Arabidopsis thaliana], encoded by LUP2 (AT1G78960); evidence: PMID 11247608, 9883589. Note: The cDNA encoding the protein (AtLUP2) that catalyzes the formation of pentacyclic triterpenoids such as α- and β-amyrin and lupeol has been isolated from Arabidopsis thaliana. The protein was recombinant expressed in yeast and its molecular function classified as a β-amyrin synthase. The recombinant protein formed 85% α- and β-amyrin with β-amyrin being the predominant product and 15% lupeol. It has been concluded that AtLUP2 is more involved in the formation of β-amyrin than in other triterpenoids such as lupeol which biosynthesis (lupeol biosynthesis) is catalyzed by AtLUP1.
   enzyme: α-amyrin synthase [Solanum lycopersicum], encoded by TTS2; evidence: PMID 21059824. Note: Tomatoes accumulate δ-amyrin in their fruit cuticular wax. TTS2 is a member of the oxidosqualene cyclase family of enzymes that produces this triterpene as well as several other triterpenes in smaller amounts. When expressed in yeast, it produces 48% δ-amyrin, 13% β-amyrin, 18% α-amyrin, and 3% to 7% each of multiflorenol, taraxasterol, and Ψ-taraxasterol, plus one unidentified triterpene alcohol isomer. Overexpression of TTS2 in tomato similarly supports its role in δ-, β-, and α-amyrin biosynthesis. TTS2 transcripts are expressed in the epidermis of the tomato fruit consistent with its proposed in vivo function.
2. (3S)-2,3-epoxy-2,3-dihydrosqualene => cycloartenol (EC 5.4.99.8; CYCLOARTENOL-SYNTHASE-RXN)
   enzyme: cycloartenol synthase [Kandelia candel], encoded by KcCAS; evidence: PMID 17617700. Note: A cDNA clone was isolated from roots of K. candel and the cDNA encoded an oxidosqualene cyclase. The deduced amino acid sequence showed 82% homology to cycloartenol synthase from Lotus japonicus (OSC5) and Ricinus cummunis (RcCAS), suggesting that these are cycloartenol synthases of K. candel. The cDNA was recombinantly expressed in yeast deficient in lanosterol synthase. The cDNA was shown to be a cycloartenol synthase that catalyzes the formation of cycloartenol
   enzyme: cycloartenol synthase [Avena strigosa], encoded by cs1; evidence: PMID 11606766. Note: A cDNA clone was isolated from 3 day old seedlings of wild type diploid oat Avena strigosa accesion S75. The cDNA was recombinantly expressed in yeast. The cDNA was shown to express an enzyme that catalyzed the formation of cycloartenol.The gene is called AsCS1.
   enzyme: cycloartenol synthase [Panax ginseng], encoded by OSCPNX1; evidence: PMID 9746369. Note: A cDNA was isolated from suspended cells of hairy roots of Panax ginseng. The cDNA was recombinantly expressed in yeast cells and the molecular weight of the protein was determined at 86.1 kDa. The protein was shown to catalyze the conversion of (3S)-2,3-epoxy-2,3-dihydrosqualene to cycloartenol.
   enzyme: cycloartenol synthase [Rhizophora stylosa], encoded by RcCAS; evidence: PMID 17617700. Note: A cDNA clone was isolated from leaves of R. stylos and the cDNA encoded an oxidosqualene cyclase. The deduced amino acid sequence showed 82% homology to cycloartenol synthase from Lotus japonicus (OSC5) and Ricinus cummunis (RcCAS), suggesting that it is a cycloartenol synthase of R. stylos. The cDNA was recombinantly expressed in yeast deficient in lanosterol synthase. The cDNA was shown to be a cycloartenol synthase that catalyzes the formation of cycloartenol
   enzyme: cycloartenol synthase [Adiantum capillus-veneris], encoded by ACX; evidence: PMID 18154734. Note: A cDNA clone was isolated from the aerial parts of Adiantum capillus-veneris. The cDNA was recombinantly expressed in yeast mutant as shown to be a cycloartenol synthase called ACX. This enzyme was phylogenetically in the cluster of higher plants CASs.
   enzyme: cycloartenol synthase [Oryza sativa], encoded by LOC_Os02g04710. Note: This enzyme has cycloartenol synthase activity when expressed in yeast. It does not appear to generate any side products but, the cycloartenol that it produces in the experiment is further metabolized by the yeast [PMID 21526825].
   enzyme: cycloartenol synthase [Arabidopsis thaliana], encoded by CAS1 (AT2G07050)
3. (3S)-2,3-epoxy-2,3-dihydrosqualene => germanicol (EC 5.4.99.34; RXN-9915)
   enzyme: triterpene synthase [Rhizophora stylosa], encoded by RsM1; evidence: PMID 17803686. Note: A cDNA clone was isolated from Rhizophora stylosa and the cDNA was a oxidosqualene synthase, named RsM1, the cDNA was expressed in yeast and shown to catalyze the formation of three products; germanicol, β-amyrin and lupeol in the ratio of 62:33:4, indicating that this enzyme is a multifunctional triperpene synthase. Phyllogenetic analysis reveal that BgAS and RsM1 have high himology of 78-93% with high similarities to β-amyrin synthases.
4. (3S)-2,3-epoxy-2,3-dihydrosqualene => lupeol (EC 5.4.99.41; RXN-111)
   enzyme: triterpene synthase [Kandelia candel], encoded by KcMS; evidence: PMID 17078982. Note: A cDNA clone was isolated from the roots of K. candel. The cDNA was expressed in a lanosterol synthase deficient yeast. The deduced amino acid sequence showed 79% homology to a lupeol synthase from Ricinus communis suggesting it to be a lupeol synthase of K. candel. GC-MS analysis showed that the transformant accumulated a mixture of lupeol, β-amyrin and α-amyrin in a 2:1:1 ratio, indicating that KcMS encodes a multifunctional tripterpene synthase
   enzyme: lupeol synthase [Arabidopsis thaliana], encoded by AT1G78500; evidence: PMID 17263431, 11247608
   enzyme: triterpene synthase [Rhizophora stylosa], encoded by RsM1; evidence: PMID 17803686. Note: A cDNA clone was isolated from Rhizophora stylosa and the cDNA was a oxidosqualene synthase, named RsM1, the cDNA was expressed in yeast and shown to catalyze the formation of three products; germanicol, β-amyrin and lupeol in the ratio of 62:33:4, indicating that this enzyme is a multifunctional triperpene synthase. Phyllogenetic analysis reveal that BgAS and RsM1 have high himology of 78-93% with high similarities to β-amyrin synthases.
   enzyme: triterpene synthase [Rhizophora stylosa], encoded by RsM2; evidence: PMID 17803686. Note: A cDNA clone was isolated from Rhizophora stylosa and the cDNA was a oxidosqualene synthase, named RsM2, the cDNA was expressed in yeast and shown to catalyze the formation of three products; taraxerol, β-amyrin and lupeol in the ratio of 70:17:13, indicating that this enzyme is a multifunctional triperpene synthase. Phyllogenetic analysis reveal that RsM2 was shown to have evolved from lupeol syntahse to β-amyrin synthase.
   enzyme: lupeol synthase [Betula platyphylla], encoded by OSCBPW; evidence: PMID 12736505. Note: An oxidosqualene synthase cDNA clone was isolated from cell cultures of B. p. The cDNA was recombinantly expressed in yeast the transformants encoded a lupeol synthase, similar to other OSC's of higher plants.
   enzyme: lupeol synthase [Arabidopsis thaliana], encoded by LUP1 (AT1G78970); evidence: PMID 10930257. Note: In Arabidopsis thaliana, the gene LUP1 was heterogously expressed in a Saccharomyces cerevisiae yeast mutant unable to cyclize oxidosqualene and therefore lacking background activity [PMID 9883589, 10930257]. This enzyme was shown to allow the formation of a variety of triterpene compounds including lupeol (39%), lupan-3β,20-diol (39%), β-amyrin (8%), germanicol (7%), taraxasterol (4%) and Ψ-taraxasterol (3%).
   enzyme: lupeol synthase [Bruguiera gymnorhiza], encoded by BgLUS; evidence: PMID 17803686. Note: A cDNA clone was isolated from B. gymnorhiza and the cDNA was expressed in yeast. The cDNA encoded an enzyme that showed high homology to known triterpene synthase, the gene was named BgLUS showd 93% homology to β-AS of E.tirucalli. This enzyme catalyzed the formation of β-amyrin.
5. (3S)-2,3-epoxy-2,3-dihydrosqualene => taraxerol (EC 5.4.99.35; RXN-9916)
   enzyme: taraxerol synthase [Kalanchoe daigremontiana], encoded by TAS; evidence: PMID 20610397. Note: TAS (taraxerol synthase) is a member of a multigene family of oxidosqualene cyclases in Kalanchoe daigremontiana. When expressed in yeast, its primary product is taraxerol (60%), but it also produces significant levels of β-amyrin (40%), and. This enzyme is likely to be active in producing the triterpenes found in the waxy cuticle of Kalanchoe daigremontiana leaves. Notably TAS transcripts are expressed at high levels in the abaxial and adaxial epidermal cells of the leaves, but are undetectable in the inner tissue of the leaves.
   enzyme: taraxerol synthase [Kalanchoe daigremontiana], encoded by FRS; evidence: PMID 20610397. Note: FRS (friedelin synthase) is a member of a multigene family of oxidosqualene cyclases in Kalanchoe daigremontiana. When expressed in yeast, its primary product is friedelin (72%), but it also produces appreciable levels of β-amyrin (18%), and taraxerol (10%). The friedelin synthase activity of this enzyme is of interest in part because friedelin is the pentacyclic triterpenoid whose formation involves the maximum possible number of rearrangement steps (up to ten). This enzyme is likely to be active in producing the triterpenes found in the waxy cuticle of Kalanchoe daigremontiana leaves. Notably FRS transcripts are expressed at high levels in the abaxial and adaxial epidermal cells of the leaves, but are undetectable in the inner tissue of the leaves.
   enzyme: taraxerol synthase [Kalanchoe daigremontiana], encoded by GLS; evidence: PMID 20610397. Note: GLS (glutinol synthase) is a member of a multigene family of oxidosqualene cyclases in Kalanchoe daigremontiana. When expressed in yeast, its primary product is glutinol (67%), but it also produces appreciable levels of friedelin (14%), β-amyrin (11%), and taraxerol (8 %). This enzyme is likely to be active in producing the triterpenes found in the waxy cuticle of Kalanchoe daigremontiana leaves. Notably GLS transcripts are expressed at high levels in the abaxial and adaxial epidermal cells of the leaves, but are undetectable in the inner tissue of the leaves.
   enzyme: triterpene synthase [Rhizophora stylosa], encoded by RsM2; evidence: PMID 17803686. Note: A cDNA clone was isolated from Rhizophora stylosa and the cDNA was a oxidosqualene synthase, named RsM2, the cDNA was expressed in yeast and shown to catalyze the formation of three products; taraxerol, β-amyrin and lupeol in the ratio of 70:17:13, indicating that this enzyme is a multifunctional triperpene synthase. Phyllogenetic analysis reveal that RsM2 was shown to have evolved from lupeol syntahse to β-amyrin synthase.
6. (3S)-2,3-epoxy-2,3-dihydrosqualene => β-amyrin (EC 5.4.99.39; RXN-7570)
   enzyme: beta-amyrin synthase [Arabidopsis thaliana], encoded by AT1G78950, AT1G78955
   enzyme: β-amyrin synthase [Kalanchoe daigremontiana], encoded by TAS; evidence: PMID 20610397. Note: TAS (taraxerol synthase) is a member of a multigene family of oxidosqualene cyclases in Kalanchoe daigremontiana. When expressed in yeast, its primary product is taraxerol (60%), but it also produces significant levels of β-amyrin (40%), and. This enzyme is likely to be active in producing the triterpenes found in the waxy cuticle of Kalanchoe daigremontiana leaves. Notably TAS transcripts are expressed at high levels in the abaxial and adaxial epidermal cells of the leaves, but are undetectable in the inner tissue of the leaves.
   enzyme: β-amyrin synthase [Gentiana straminea], encoded by AS1; evidence: PMID 19420748. Note: A full length β-amyrin synthase cDNA was isolated from Gentiana straminea, heterologously expressed in E. coli and yeast and shown to catalyze the cyclization of 2,3-oxidosqualene and forming β-amyrin. The expression pattern of β-amyrin synthase (GsAS1) was tissue-specific and showed a high expression in the leaves, exceeding the expression in roots about 4.5 and in the stem about 3 times. The close relationship of GsAS1 with the oleanolate (oleanolic acid) biosynthesis was demonstrated through direct correlation with the increased accumulation of oleanolate when GsAS1 was up-regulated after induction with methyljasmonate.
   enzyme: triterpene synthase [Kandelia candel], encoded by KcMS; evidence: PMID 17078982. Note: A cDNA clone was isolated from the roots of K. candel. The cDNA was expressed in a lanosterol synthase deficient yeast. The deduced amino acid sequence showed 79% homology to a lupeol synthase from Ricinus communis suggesting it to be a lupeol synthase of K. candel. GC-MS analysis showed that the transformant accumulated a mixture of lupeol, β-amyrin and α-amyrin in a 2:1:1 ratio, indicating that KcMS encodes a multifunctional tripterpene synthase
   enzyme: β-amyrin synthase [Kalanchoe daigremontiana], encoded by FRS; evidence: PMID 20610397. Note: FRS (friedelin synthase) is a member of a multigene family of oxidosqualene cyclases in Kalanchoe daigremontiana. When expressed in yeast, its primary product is friedelin (72%), but it also produces appreciable levels of β-amyrin (18%), and taraxerol (10%). The friedelin synthase activity of this enzyme is of interest in part because friedelin is the pentacyclic triterpenoid whose formation involves the maximum possible number of rearrangement steps (up to ten). This enzyme is likely to be active in producing the triterpenes found in the waxy cuticle of Kalanchoe daigremontiana leaves. Notably FRS transcripts are expressed at high levels in the abaxial and adaxial epidermal cells of the leaves, but are undetectable in the inner tissue of the leaves.
   enzyme: β-amyrin synthase [Kalanchoe daigremontiana], encoded by GLS; evidence: PMID 20610397. Note: GLS (glutinol synthase) is a member of a multigene family of oxidosqualene cyclases in Kalanchoe daigremontiana. When expressed in yeast, its primary product is glutinol (67%), but it also produces appreciable levels of friedelin (14%), β-amyrin (11%), and taraxerol (8 %). This enzyme is likely to be active in producing the triterpenes found in the waxy cuticle of Kalanchoe daigremontiana leaves. Notably GLS transcripts are expressed at high levels in the abaxial and adaxial epidermal cells of the leaves, but are undetectable in the inner tissue of the leaves.
   enzyme: lupeol synthase [Arabidopsis thaliana], encoded by AT1G78500; evidence: PMID 17263431, 11247608
   enzyme: triterpene synthase [Rhizophora stylosa], encoded by RsM1; evidence: PMID 17803686. Note: A cDNA clone was isolated from Rhizophora stylosa and the cDNA was a oxidosqualene synthase, named RsM1, the cDNA was expressed in yeast and shown to catalyze the formation of three products; germanicol, β-amyrin and lupeol in the ratio of 62:33:4, indicating that this enzyme is a multifunctional triperpene synthase. Phyllogenetic analysis reveal that BgAS and RsM1 have high himology of 78-93% with high similarities to β-amyrin synthases.
   enzyme: triterpene synthase [Rhizophora stylosa], encoded by RsM2; evidence: PMID 17803686. Note: A cDNA clone was isolated from Rhizophora stylosa and the cDNA was a oxidosqualene synthase, named RsM2, the cDNA was expressed in yeast and shown to catalyze the formation of three products; taraxerol, β-amyrin and lupeol in the ratio of 70:17:13, indicating that this enzyme is a multifunctional triperpene synthase. Phyllogenetic analysis reveal that RsM2 was shown to have evolved from lupeol syntahse to β-amyrin synthase.
   enzyme: β-amyrin synthase [Avena strigosa], encoded by AvbAS1; evidence: PMID 11606766. Note: A cDNA clone was isolated from 3 day old seedling roots of wild type diploid oat Avena strigosa accession S75. The cDNA was recombinantly expresed in yeast and shown to express an enzyme that catalyzed the formation of β-amyrin. The gene called AvbAS1 expressed in the roots tips of Avena
   enzyme: β-amyrin synthase [Glycyrrhiza glabra], encoded by bAS1
   enzyme: β-amyrin synthase [Panax ginseng], encoded by OSCPNY1; evidence: PMID 9746369. Note: A cDNA was isolated from Panax ginseng cultured cells. The cDNA was recombinantly expressed in yeast and the molecular weight was determined at 88. kDa. The protein was shown to catalyze the conversion of 2,3-epoxysqualene to β-amyrin
   enzyme: β-amyrin synthase [Arabidopsis thaliana], encoded by LUP1 (AT1G78970); evidence: PMID 10930257. Note: In Arabidopsis thaliana, the gene LUP1 was heterogously expressed in a Saccharomyces cerevisiae yeast mutant unable to cyclize oxidosqualene and therefore lacking background activity [PMID 9883589, 10930257]. This enzyme was shown to allow the formation of a variety of triterpene compounds including lupeol (39%), lupan-3β,20-diol (39%), β-amyrin (8%), germanicol (7%), taraxasterol (4%) and Ψ-taraxasterol (3%).
   enzyme: β-amyrin synthase [Catharanthus roseus], encoded by AS; evidence: PMID 22837051, 18326827, 22652241. Note: Using a EST library generated from a Catharanthus roseus leaf epidermome the cDNA encoding for a putative mixed α/β-amyrin synthase (AS) was identified, recombinant expressed in yeast and functionally characterized. It could be demonstrated in vitro and in vivo experiments where AS was co-expressed with the corresponding 28-monoxygenase in yeast that AS catalyzed the formation of both α-amyrin and β-amyrin from (3S)-2,3-epoxy-2,3-dihydrosqualene in a ratio of 2.5 : 1. This mixed AS allows to operate in two triterpenoid pathways, i.e. ursolate biosynthesis and oleanolate biosynthesis which final products (ursolate, oleanolate) have been shown to accumulate in the epidermis of leaves of Catharanthus. The expression of the AS was highest in leaves and lower in stem and flowers but was not expressed in roots [PMID 22837051, 22652241]. The AS was identified, expressed in yeast and functionally characterized by another group which corroborated the major findings above but designated AS as a more α-amyrin synthase because the ratio they found in their experiments between α-amyrin and β-amyrin was 5 : 1.
   enzyme: β-amyrin synthase [Arabidopsis thaliana], encoded by LUP2 (AT1G78960); evidence: PMID 11247608, 9883589. Note: The cDNA encoding the protein (AtLUP2) that catalyzes the formation of pentacyclic triterpenoids such as α- and β-amyrin and lupeol has been isolated from Arabidopsis thaliana. The protein was recombinant expressed in yeast and its molecular function classified as a β-amyrin synthase. The recombinant protein formed 85% α- and β-amyrin with β-amyrin being the predominant product and 15% lupeol. It has been concluded that AtLUP2 is more involved in the formation of β-amyrin than in other triterpenoids such as lupeol which biosynthesis (lupeol biosynthesis) is catalyzed by AtLUP1.
   enzyme: β-amyrin synthase [Medicago truncatula], encoded by bas1
   enzyme: β-amyrin synthase [Solanum lycopersicum], encoded by TTS2; evidence: PMID 21059824. Note: Tomatoes accumulate δ-amyrin in their fruit cuticular wax. TTS2 is a member of the oxidosqualene cyclase family of enzymes that produces this triterpene as well as several other triterpenes in smaller amounts. When expressed in yeast, it produces 48% δ-amyrin, 13% β-amyrin, 18% α-amyrin, and 3% to 7% each of multiflorenol, taraxasterol, and Ψ-taraxasterol, plus one unidentified triterpene alcohol isomer. Overexpression of TTS2 in tomato similarly supports its role in δ-, β-, and α-amyrin biosynthesis. TTS2 transcripts are expressed in the epidermis of the tomato fruit consistent with its proposed in vivo function.
   enzyme: β-amyrin synthase [Bruguiera gymnorhiza], encoded by BgbAS; evidence: PMID 17803686. Note: A cDNA clone was isolated from Bruguiera gymnorhiza and the cDNA was expressed in yeast. The cDNA encoded an enzyme that showed high homology to known triterpene synthase, the gene was named BgBAS hsowd 93% homology to β-AS of E.tirucalli. This enzyme catalyzed the formation of β-amyrin.
   enzyme: β-amyrin synthase [Solanum lycopersicum], encoded by TTS1; evidence: PMID 21059824. Note: Tomatoes accumulate several triterpenes in their fruit cuticular wax, including β-amyrin. This compound is the only product of oxidosqualene cyclization detetected when the monofunctional triterpene synthase TTS1 is expressed in yeast. Overexpression of this enzyme in tomato also leads to elevated levels of β-amyrin production. TTS1 transcripts are expressed in the epidermis of the tomato fruit consistent with its proposed in vivo function. Although TTS1 may play an important role in depositing β-amyrin into the cuticular wax of tomatoes, this compound can also be synthesized by TTS2 a multifunctional member of the oxidosqualene cyclase family that produces higher levels of δ-amyrin than β-amyrin when overexpressed in yeast and tomato.

Genes (29): KcMS, AT1G78955, AS, LUP2, TTS2, KcCAS, cs1, OSCPNX1, RcCAS, ACX, LOC_Os02g04710, CAS1, RsM1, AT1G78500, RsM2, OSCBPW, LUP1, BgLUS, TAS, FRS, GLS, AT1G78950, AS1, AvbAS1, bAS1, OSCPNY1, bas1, BgbAS, TTS1
